LAMA3 (laminin, alpha 3)
Signalling relations curated in SPIKE. Organism: Homo sapiens.

Interacts with: APC (Y2H) [PMID 20936779]; SLC35E1 (IP) [PMID 16169070]